Reaction: 2 H(+) + an anthocyanidin with a 3-hydroxy group + 2 NADPH = 2 NADP(+) + a (2S,3S)-flavan-3-ol
Mass and charge balanced.
Compounds:
- H(+) (MNXM1; mnx:PROTON), H, charge 1, SMILES [H+]
- an anthocyanidin with a 3-hydroxy group (MNXM730262; chebi:134087), C15O2*10, charge 0, SMILES [*]C1=C([*])C([*])=C(C2=[O+]C3=C([*])C([*])=C([*])C([*])=C3C([*])=C2[O-])C([*])=C1[*]
- NADPH (MNXM738702; chebi:57783), C21H26N7O17P3, charge -4, SMILES NC(=O)C1=CN([C@@H]2O[C@H](COP(=O)([O-])OP(=O)([O-])OC[C@H]3O[C@@H](N4C=NC5=C4N=CN=C5N)[C@H](OP(=O)([O-])[O-])[C@@H]3O)[C@@H](O)[C@H]2O)C=CC1
- NADP(+) (MNXM5; chebi:58349), C21H25N7O17P3, charge -3, SMILES NC(=O)C1=CC=C[N+]([C@@H]2O[C@H](COP(=O)([O-])OP(=O)([O-])OC[C@H]3O[C@@H](N4C=NC5=C4N=CN=C5N)[C@H](OP(=O)([O-])[O-])[C@@H]3O)[C@@H](O)[C@H]2O)=C1
- a (2S,3S)-flavan-3-ol (MNXM730502; chebi:134089), C15H4O2*10, charge 0, SMILES [*]C1=C([*])C([*])=C([C@@H]2OC3=C(C([*])=C([*])C([*])=C3[*])C([*])[C@@H]2O)C([*])=C1[*]

The same reaction in each source database:
- Rhea: a (2S,3S)-flavan-3-ol + 2 NADP(+) = an anthocyanidin with a 3-hydroxy group + 2 NADPH + 2 H(+)

Names: anthocyanidin reductase [(2S)-flavan-3-ol-forming]
EC numbers: 1.3.1.112 (anthocyanidin reductase [(2S)-flavan-3-ol-forming])
Source identifiers: Rhea 51420
MetaNetX MNXR169683
